trichostatin A (part 14 of 20)
Homo sapiens, Comparative Toxicogenomics Database, MeSH C012589

- [NOG protein co-treated with trichostatin A co-treated with dorsomorphin co-treated with 4-(5-benzo(1,3)dioxol-5-yl-4-pyridin-2-yl-1H-imidazol-2-yl)benzamide] results in decreased expression of PWWP3A mRNA (PMID 27188386)
- [NOG protein co-treated with trichostatin A co-treated with dorsomorphin co-treated with 4-(5-benzo(1,3)dioxol-5-yl-4-pyridin-2-yl-1H-imidazol-2-yl)benzamide] results in decreased expression of PXK mRNA (PMID 27188386)
- [NOG protein co-treated with trichostatin A co-treated with dorsomorphin co-treated with 4-(5-benzo(1,3)dioxol-5-yl-4-pyridin-2-yl-1H-imidazol-2-yl)benzamide] results in decreased expression of PXYLP1 mRNA (PMID 27188386)
- [NOG protein co-treated with trichostatin A co-treated with dorsomorphin co-treated with 4-(5-benzo(1,3)dioxol-5-yl-4-pyridin-2-yl-1H-imidazol-2-yl)benzamide] results in decreased expression of RAB33B mRNA (PMID 27188386)
- [NOG protein co-treated with trichostatin A co-treated with dorsomorphin co-treated with 4-(5-benzo(1,3)dioxol-5-yl-4-pyridin-2-yl-1H-imidazol-2-yl)benzamide] results in decreased expression of RAB39B mRNA (PMID 27188386)
- [NOG protein co-treated with trichostatin A co-treated with dorsomorphin co-treated with 4-(5-benzo(1,3)dioxol-5-yl-4-pyridin-2-yl-1H-imidazol-2-yl)benzamide] results in decreased expression of RAB3B mRNA (PMID 27188386)
- [NOG protein co-treated with trichostatin A co-treated with dorsomorphin co-treated with 4-(5-benzo(1,3)dioxol-5-yl-4-pyridin-2-yl-1H-imidazol-2-yl)benzamide] results in decreased expression of RABEP1 mRNA (PMID 27188386)
- [NOG protein co-treated with trichostatin A co-treated with dorsomorphin co-treated with 4-(5-benzo(1,3)dioxol-5-yl-4-pyridin-2-yl-1H-imidazol-2-yl)benzamide] results in decreased expression of RAD21 mRNA (PMID 27188386)
- [NOG protein co-treated with trichostatin A co-treated with dorsomorphin co-treated with 4-(5-benzo(1,3)dioxol-5-yl-4-pyridin-2-yl-1H-imidazol-2-yl)benzamide] results in decreased expression of RAD54B mRNA (PMID 27188386)
- [NOG protein co-treated with trichostatin A co-treated with dorsomorphin co-treated with 4-(5-benzo(1,3)dioxol-5-yl-4-pyridin-2-yl-1H-imidazol-2-yl)benzamide] results in decreased expression of RALB mRNA (PMID 27188386)
- [NOG protein co-treated with trichostatin A co-treated with dorsomorphin co-treated with 4-(5-benzo(1,3)dioxol-5-yl-4-pyridin-2-yl-1H-imidazol-2-yl)benzamide] results in decreased expression of RALGPS1 mRNA (PMID 27188386)
- [NOG protein co-treated with trichostatin A co-treated with dorsomorphin co-treated with 4-(5-benzo(1,3)dioxol-5-yl-4-pyridin-2-yl-1H-imidazol-2-yl)benzamide] results in decreased expression of RASA2 mRNA (PMID 27188386)
- [NOG protein co-treated with trichostatin A co-treated with dorsomorphin co-treated with 4-(5-benzo(1,3)dioxol-5-yl-4-pyridin-2-yl-1H-imidazol-2-yl)benzamide] results in decreased expression of RASD1 mRNA (PMID 27188386)
- [NOG protein co-treated with trichostatin A co-treated with dorsomorphin co-treated with 4-(5-benzo(1,3)dioxol-5-yl-4-pyridin-2-yl-1H-imidazol-2-yl)benzamide] results in decreased expression of RASSF10 mRNA (PMID 27188386)
- [NOG protein co-treated with trichostatin A co-treated with dorsomorphin co-treated with 4-(5-benzo(1,3)dioxol-5-yl-4-pyridin-2-yl-1H-imidazol-2-yl)benzamide] results in decreased expression of RASSF2 mRNA (PMID 27188386)
- [NOG protein co-treated with trichostatin A co-treated with dorsomorphin co-treated with 4-(5-benzo(1,3)dioxol-5-yl-4-pyridin-2-yl-1H-imidazol-2-yl)benzamide] results in decreased expression of RASSF4 mRNA (PMID 27188386)
- [NOG protein co-treated with trichostatin A co-treated with dorsomorphin co-treated with 4-(5-benzo(1,3)dioxol-5-yl-4-pyridin-2-yl-1H-imidazol-2-yl)benzamide] results in decreased expression of RAVER2 mRNA (PMID 27188386)
- [NOG protein co-treated with trichostatin A co-treated with dorsomorphin co-treated with 4-(5-benzo(1,3)dioxol-5-yl-4-pyridin-2-yl-1H-imidazol-2-yl)benzamide] results in decreased expression of RAX mRNA (PMID 27188386)
- [NOG protein co-treated with trichostatin A co-treated with dorsomorphin co-treated with 4-(5-benzo(1,3)dioxol-5-yl-4-pyridin-2-yl-1H-imidazol-2-yl)benzamide] results in decreased expression of RBAK mRNA (PMID 27188386)
- [NOG protein co-treated with trichostatin A co-treated with dorsomorphin co-treated with 4-(5-benzo(1,3)dioxol-5-yl-4-pyridin-2-yl-1H-imidazol-2-yl)benzamide] results in decreased expression of RBBP6 mRNA (PMID 27188386)
- [NOG protein co-treated with trichostatin A co-treated with dorsomorphin co-treated with 4-(5-benzo(1,3)dioxol-5-yl-4-pyridin-2-yl-1H-imidazol-2-yl)benzamide] results in decreased expression of RBM12B mRNA (PMID 27188386)
- [NOG protein co-treated with trichostatin A co-treated with dorsomorphin co-treated with 4-(5-benzo(1,3)dioxol-5-yl-4-pyridin-2-yl-1H-imidazol-2-yl)benzamide] results in decreased expression of RBM24 mRNA (PMID 27188386)
- [NOG protein co-treated with trichostatin A co-treated with dorsomorphin co-treated with 4-(5-benzo(1,3)dioxol-5-yl-4-pyridin-2-yl-1H-imidazol-2-yl)benzamide] results in decreased expression of RBM25 mRNA (PMID 27188386)
- [NOG protein co-treated with trichostatin A co-treated with dorsomorphin co-treated with 4-(5-benzo(1,3)dioxol-5-yl-4-pyridin-2-yl-1H-imidazol-2-yl)benzamide] results in decreased expression of RBM26 mRNA (PMID 27188386)
- [NOG protein co-treated with trichostatin A co-treated with dorsomorphin co-treated with 4-(5-benzo(1,3)dioxol-5-yl-4-pyridin-2-yl-1H-imidazol-2-yl)benzamide] results in decreased expression of RBM34 mRNA (PMID 27188386)
- [NOG protein co-treated with trichostatin A co-treated with dorsomorphin co-treated with 4-(5-benzo(1,3)dioxol-5-yl-4-pyridin-2-yl-1H-imidazol-2-yl)benzamide] results in decreased expression of RBM8A mRNA (PMID 27188386)
- [NOG protein co-treated with trichostatin A co-treated with dorsomorphin co-treated with 4-(5-benzo(1,3)dioxol-5-yl-4-pyridin-2-yl-1H-imidazol-2-yl)benzamide] results in decreased expression of RCAN2 mRNA (PMID 27188386)
- [NOG protein co-treated with trichostatin A co-treated with dorsomorphin co-treated with 4-(5-benzo(1,3)dioxol-5-yl-4-pyridin-2-yl-1H-imidazol-2-yl)benzamide] results in decreased expression of RCN2 mRNA (PMID 27188386)
- [NOG protein co-treated with trichostatin A co-treated with dorsomorphin co-treated with 4-(5-benzo(1,3)dioxol-5-yl-4-pyridin-2-yl-1H-imidazol-2-yl)benzamide] results in decreased expression of RFFL mRNA (PMID 27188386)
- [NOG protein co-treated with trichostatin A co-treated with dorsomorphin co-treated with 4-(5-benzo(1,3)dioxol-5-yl-4-pyridin-2-yl-1H-imidazol-2-yl)benzamide] results in decreased expression of RFK mRNA (PMID 27188386)
- [NOG protein co-treated with trichostatin A co-treated with dorsomorphin co-treated with 4-(5-benzo(1,3)dioxol-5-yl-4-pyridin-2-yl-1H-imidazol-2-yl)benzamide] results in decreased expression of RFX3 mRNA (PMID 27188386)
- [NOG protein co-treated with trichostatin A co-treated with dorsomorphin co-treated with 4-(5-benzo(1,3)dioxol-5-yl-4-pyridin-2-yl-1H-imidazol-2-yl)benzamide] results in decreased expression of RFX7 mRNA (PMID 27188386)
- [NOG protein co-treated with trichostatin A co-treated with dorsomorphin co-treated with 4-(5-benzo(1,3)dioxol-5-yl-4-pyridin-2-yl-1H-imidazol-2-yl)benzamide] results in decreased expression of RFXAP mRNA (PMID 27188386)
- [NOG protein co-treated with trichostatin A co-treated with dorsomorphin co-treated with 4-(5-benzo(1,3)dioxol-5-yl-4-pyridin-2-yl-1H-imidazol-2-yl)benzamide] results in decreased expression of RGMA mRNA (PMID 27188386)
- [NOG protein co-treated with trichostatin A co-treated with dorsomorphin co-treated with 4-(5-benzo(1,3)dioxol-5-yl-4-pyridin-2-yl-1H-imidazol-2-yl)benzamide] results in decreased expression of RHNO1 mRNA (PMID 27188386)
- [NOG protein co-treated with trichostatin A co-treated with dorsomorphin co-treated with 4-(5-benzo(1,3)dioxol-5-yl-4-pyridin-2-yl-1H-imidazol-2-yl)benzamide] results in decreased expression of RHOU mRNA (PMID 27188386)
- [NOG protein co-treated with trichostatin A co-treated with dorsomorphin co-treated with 4-(5-benzo(1,3)dioxol-5-yl-4-pyridin-2-yl-1H-imidazol-2-yl)benzamide] results in decreased expression of RIMKLB mRNA (PMID 27188386)
- [NOG protein co-treated with trichostatin A co-treated with dorsomorphin co-treated with 4-(5-benzo(1,3)dioxol-5-yl-4-pyridin-2-yl-1H-imidazol-2-yl)benzamide] results in decreased expression of RIT1 mRNA (PMID 27188386)
- [NOG protein co-treated with trichostatin A co-treated with dorsomorphin co-treated with 4-(5-benzo(1,3)dioxol-5-yl-4-pyridin-2-yl-1H-imidazol-2-yl)benzamide] results in decreased expression of RLN2 mRNA (PMID 27188386)
- [NOG protein co-treated with trichostatin A co-treated with dorsomorphin co-treated with 4-(5-benzo(1,3)dioxol-5-yl-4-pyridin-2-yl-1H-imidazol-2-yl)benzamide] results in decreased expression of RMST mRNA (PMID 27188386)
- [NOG protein co-treated with trichostatin A co-treated with dorsomorphin co-treated with 4-(5-benzo(1,3)dioxol-5-yl-4-pyridin-2-yl-1H-imidazol-2-yl)benzamide] results in decreased expression of RND1 mRNA (PMID 27188386)
- [NOG protein co-treated with trichostatin A co-treated with dorsomorphin co-treated with 4-(5-benzo(1,3)dioxol-5-yl-4-pyridin-2-yl-1H-imidazol-2-yl)benzamide] results in decreased expression of RND2 mRNA (PMID 27188386)
- [NOG protein co-treated with trichostatin A co-treated with dorsomorphin co-treated with 4-(5-benzo(1,3)dioxol-5-yl-4-pyridin-2-yl-1H-imidazol-2-yl)benzamide] results in decreased expression of RNF130 mRNA (PMID 27188386)
- [NOG protein co-treated with trichostatin A co-treated with dorsomorphin co-treated with 4-(5-benzo(1,3)dioxol-5-yl-4-pyridin-2-yl-1H-imidazol-2-yl)benzamide] results in decreased expression of RNF175 mRNA (PMID 27188386)
- [NOG protein co-treated with trichostatin A co-treated with dorsomorphin co-treated with 4-(5-benzo(1,3)dioxol-5-yl-4-pyridin-2-yl-1H-imidazol-2-yl)benzamide] results in decreased expression of RNF182 mRNA (PMID 27188386)
- [NOG protein co-treated with trichostatin A co-treated with dorsomorphin co-treated with 4-(5-benzo(1,3)dioxol-5-yl-4-pyridin-2-yl-1H-imidazol-2-yl)benzamide] results in decreased expression of RNFT2 mRNA (PMID 27188386)
- [NOG protein co-treated with trichostatin A co-treated with dorsomorphin co-treated with 4-(5-benzo(1,3)dioxol-5-yl-4-pyridin-2-yl-1H-imidazol-2-yl)benzamide] results in decreased expression of RNPC3 mRNA (PMID 27188386)
- [NOG protein co-treated with trichostatin A co-treated with dorsomorphin co-treated with 4-(5-benzo(1,3)dioxol-5-yl-4-pyridin-2-yl-1H-imidazol-2-yl)benzamide] results in decreased expression of RPAP3 mRNA (PMID 27188386)
- [NOG protein co-treated with trichostatin A co-treated with dorsomorphin co-treated with 4-(5-benzo(1,3)dioxol-5-yl-4-pyridin-2-yl-1H-imidazol-2-yl)benzamide] results in decreased expression of RPL31 mRNA (PMID 27188386)
- [NOG protein co-treated with trichostatin A co-treated with dorsomorphin co-treated with 4-(5-benzo(1,3)dioxol-5-yl-4-pyridin-2-yl-1H-imidazol-2-yl)benzamide] results in decreased expression of RPRD2 mRNA (PMID 27188386)
- [NOG protein co-treated with trichostatin A co-treated with dorsomorphin co-treated with 4-(5-benzo(1,3)dioxol-5-yl-4-pyridin-2-yl-1H-imidazol-2-yl)benzamide] results in decreased expression of RPS23 mRNA (PMID 27188386)
- [NOG protein co-treated with trichostatin A co-treated with dorsomorphin co-treated with 4-(5-benzo(1,3)dioxol-5-yl-4-pyridin-2-yl-1H-imidazol-2-yl)benzamide] results in decreased expression of RPS6KA6 mRNA (PMID 27188386)
- [NOG protein co-treated with trichostatin A co-treated with dorsomorphin co-treated with 4-(5-benzo(1,3)dioxol-5-yl-4-pyridin-2-yl-1H-imidazol-2-yl)benzamide] results in decreased expression of RRAGD mRNA (PMID 27188386)
- [NOG protein co-treated with trichostatin A co-treated with dorsomorphin co-treated with 4-(5-benzo(1,3)dioxol-5-yl-4-pyridin-2-yl-1H-imidazol-2-yl)benzamide] results in decreased expression of RSF1 mRNA (PMID 27188386)
- [NOG protein co-treated with trichostatin A co-treated with dorsomorphin co-treated with 4-(5-benzo(1,3)dioxol-5-yl-4-pyridin-2-yl-1H-imidazol-2-yl)benzamide] results in decreased expression of RSPO2 mRNA (PMID 27188386)
- [NOG protein co-treated with trichostatin A co-treated with dorsomorphin co-treated with 4-(5-benzo(1,3)dioxol-5-yl-4-pyridin-2-yl-1H-imidazol-2-yl)benzamide] results in decreased expression of RTKN2 mRNA (PMID 27188386)
- [NOG protein co-treated with trichostatin A co-treated with dorsomorphin co-treated with 4-(5-benzo(1,3)dioxol-5-yl-4-pyridin-2-yl-1H-imidazol-2-yl)benzamide] results in decreased expression of RTN1 mRNA (PMID 27188386)
- [NOG protein co-treated with trichostatin A co-treated with dorsomorphin co-treated with 4-(5-benzo(1,3)dioxol-5-yl-4-pyridin-2-yl-1H-imidazol-2-yl)benzamide] results in decreased expression of RTN3 mRNA (PMID 27188386)
- [NOG protein co-treated with trichostatin A co-treated with dorsomorphin co-treated with 4-(5-benzo(1,3)dioxol-5-yl-4-pyridin-2-yl-1H-imidazol-2-yl)benzamide] results in decreased expression of RUFY3 mRNA (PMID 27188386)
- [NOG protein co-treated with trichostatin A co-treated with dorsomorphin co-treated with 4-(5-benzo(1,3)dioxol-5-yl-4-pyridin-2-yl-1H-imidazol-2-yl)benzamide] results in decreased expression of RWDD2A mRNA (PMID 27188386)
- [NOG protein co-treated with trichostatin A co-treated with dorsomorphin co-treated with 4-(5-benzo(1,3)dioxol-5-yl-4-pyridin-2-yl-1H-imidazol-2-yl)benzamide] results in decreased expression of RYR3 mRNA (PMID 27188386)
- [NOG protein co-treated with trichostatin A co-treated with dorsomorphin co-treated with 4-(5-benzo(1,3)dioxol-5-yl-4-pyridin-2-yl-1H-imidazol-2-yl)benzamide] results in decreased expression of S1PR3 mRNA (PMID 27188386)
- [NOG protein co-treated with trichostatin A co-treated with dorsomorphin co-treated with 4-(5-benzo(1,3)dioxol-5-yl-4-pyridin-2-yl-1H-imidazol-2-yl)benzamide] results in decreased expression of SALL1 mRNA (PMID 27188386)
- [NOG protein co-treated with trichostatin A co-treated with dorsomorphin co-treated with 4-(5-benzo(1,3)dioxol-5-yl-4-pyridin-2-yl-1H-imidazol-2-yl)benzamide] results in decreased expression of SALL2 mRNA (PMID 27188386)
- [NOG protein co-treated with trichostatin A co-treated with dorsomorphin co-treated with 4-(5-benzo(1,3)dioxol-5-yl-4-pyridin-2-yl-1H-imidazol-2-yl)benzamide] results in decreased expression of SALL3 mRNA (PMID 27188386)
- [NOG protein co-treated with trichostatin A co-treated with dorsomorphin co-treated with 4-(5-benzo(1,3)dioxol-5-yl-4-pyridin-2-yl-1H-imidazol-2-yl)benzamide] results in decreased expression of SALL4 mRNA (PMID 27188386)
- [NOG protein co-treated with trichostatin A co-treated with dorsomorphin co-treated with 4-(5-benzo(1,3)dioxol-5-yl-4-pyridin-2-yl-1H-imidazol-2-yl)benzamide] results in decreased expression of SAMTOR mRNA (PMID 27188386)
- [NOG protein co-treated with trichostatin A co-treated with dorsomorphin co-treated with 4-(5-benzo(1,3)dioxol-5-yl-4-pyridin-2-yl-1H-imidazol-2-yl)benzamide] results in decreased expression of SAT2 mRNA (PMID 27188386)
- [NOG protein co-treated with trichostatin A co-treated with dorsomorphin co-treated with 4-(5-benzo(1,3)dioxol-5-yl-4-pyridin-2-yl-1H-imidazol-2-yl)benzamide] results in decreased expression of SBNO1 mRNA (PMID 27188386)
- [NOG protein co-treated with trichostatin A co-treated with dorsomorphin co-treated with 4-(5-benzo(1,3)dioxol-5-yl-4-pyridin-2-yl-1H-imidazol-2-yl)benzamide] results in decreased expression of SCCPDH mRNA (PMID 27188386)
- [NOG protein co-treated with trichostatin A co-treated with dorsomorphin co-treated with 4-(5-benzo(1,3)dioxol-5-yl-4-pyridin-2-yl-1H-imidazol-2-yl)benzamide] results in decreased expression of SCD5 mRNA (PMID 27188386)
- [NOG protein co-treated with trichostatin A co-treated with dorsomorphin co-treated with 4-(5-benzo(1,3)dioxol-5-yl-4-pyridin-2-yl-1H-imidazol-2-yl)benzamide] results in decreased expression of SCHIP1 mRNA (PMID 27188386)
- [NOG protein co-treated with trichostatin A co-treated with dorsomorphin co-treated with 4-(5-benzo(1,3)dioxol-5-yl-4-pyridin-2-yl-1H-imidazol-2-yl)benzamide] results in decreased expression of SCUBE2 mRNA (PMID 27188386)
- [NOG protein co-treated with trichostatin A co-treated with dorsomorphin co-treated with 4-(5-benzo(1,3)dioxol-5-yl-4-pyridin-2-yl-1H-imidazol-2-yl)benzamide] results in decreased expression of SDC2 mRNA (PMID 27188386)
- [NOG protein co-treated with trichostatin A co-treated with dorsomorphin co-treated with 4-(5-benzo(1,3)dioxol-5-yl-4-pyridin-2-yl-1H-imidazol-2-yl)benzamide] results in decreased expression of SEC62 mRNA (PMID 27188386)
- [NOG protein co-treated with trichostatin A co-treated with dorsomorphin co-treated with 4-(5-benzo(1,3)dioxol-5-yl-4-pyridin-2-yl-1H-imidazol-2-yl)benzamide] results in decreased expression of SELENOM mRNA (PMID 27188386)
- [NOG protein co-treated with trichostatin A co-treated with dorsomorphin co-treated with 4-(5-benzo(1,3)dioxol-5-yl-4-pyridin-2-yl-1H-imidazol-2-yl)benzamide] results in decreased expression of SELENOT mRNA (PMID 27188386)
- [NOG protein co-treated with trichostatin A co-treated with dorsomorphin co-treated with 4-(5-benzo(1,3)dioxol-5-yl-4-pyridin-2-yl-1H-imidazol-2-yl)benzamide] results in decreased expression of SEMA3A mRNA (PMID 27188386)
- [NOG protein co-treated with trichostatin A co-treated with dorsomorphin co-treated with 4-(5-benzo(1,3)dioxol-5-yl-4-pyridin-2-yl-1H-imidazol-2-yl)benzamide] results in decreased expression of SEMA4D mRNA (PMID 27188386)
- [NOG protein co-treated with trichostatin A co-treated with dorsomorphin co-treated with 4-(5-benzo(1,3)dioxol-5-yl-4-pyridin-2-yl-1H-imidazol-2-yl)benzamide] results in decreased expression of SENP8 mRNA (PMID 27188386)
- [NOG protein co-treated with trichostatin A co-treated with dorsomorphin co-treated with 4-(5-benzo(1,3)dioxol-5-yl-4-pyridin-2-yl-1H-imidazol-2-yl)benzamide] results in decreased expression of SEPTIN10 mRNA (PMID 27188386)
- [NOG protein co-treated with trichostatin A co-treated with dorsomorphin co-treated with 4-(5-benzo(1,3)dioxol-5-yl-4-pyridin-2-yl-1H-imidazol-2-yl)benzamide] results in decreased expression of SEPTIN4 mRNA (PMID 27188386)
- [NOG protein co-treated with trichostatin A co-treated with dorsomorphin co-treated with 4-(5-benzo(1,3)dioxol-5-yl-4-pyridin-2-yl-1H-imidazol-2-yl)benzamide] results in decreased expression of SERGEF mRNA (PMID 27188386)
- [NOG protein co-treated with trichostatin A co-treated with dorsomorphin co-treated with 4-(5-benzo(1,3)dioxol-5-yl-4-pyridin-2-yl-1H-imidazol-2-yl)benzamide] results in decreased expression of SERINC5 mRNA (PMID 27188386)
- [NOG protein co-treated with trichostatin A co-treated with dorsomorphin co-treated with 4-(5-benzo(1,3)dioxol-5-yl-4-pyridin-2-yl-1H-imidazol-2-yl)benzamide] results in decreased expression of SERPINF1 mRNA (PMID 27188386)
- [NOG protein co-treated with trichostatin A co-treated with dorsomorphin co-treated with 4-(5-benzo(1,3)dioxol-5-yl-4-pyridin-2-yl-1H-imidazol-2-yl)benzamide] results in decreased expression of SESTD1 mRNA (PMID 27188386)
- [NOG protein co-treated with trichostatin A co-treated with dorsomorphin co-treated with 4-(5-benzo(1,3)dioxol-5-yl-4-pyridin-2-yl-1H-imidazol-2-yl)benzamide] results in decreased expression of SETBP1 mRNA (PMID 27188386)
- [NOG protein co-treated with trichostatin A co-treated with dorsomorphin co-treated with 4-(5-benzo(1,3)dioxol-5-yl-4-pyridin-2-yl-1H-imidazol-2-yl)benzamide] results in decreased expression of SETD2 mRNA (PMID 27188386)
- [NOG protein co-treated with trichostatin A co-treated with dorsomorphin co-treated with 4-(5-benzo(1,3)dioxol-5-yl-4-pyridin-2-yl-1H-imidazol-2-yl)benzamide] results in decreased expression of SF3B1 mRNA (PMID 27188386)
- [NOG protein co-treated with trichostatin A co-treated with dorsomorphin co-treated with 4-(5-benzo(1,3)dioxol-5-yl-4-pyridin-2-yl-1H-imidazol-2-yl)benzamide] results in decreased expression of SFRP1 mRNA (PMID 27188386)
- [NOG protein co-treated with trichostatin A co-treated with dorsomorphin co-treated with 4-(5-benzo(1,3)dioxol-5-yl-4-pyridin-2-yl-1H-imidazol-2-yl)benzamide] results in decreased expression of SFRP2 mRNA (PMID 27188386)
- [NOG protein co-treated with trichostatin A co-treated with dorsomorphin co-treated with 4-(5-benzo(1,3)dioxol-5-yl-4-pyridin-2-yl-1H-imidazol-2-yl)benzamide] results in decreased expression of SGCB mRNA (PMID 27188386)
- [NOG protein co-treated with trichostatin A co-treated with dorsomorphin co-treated with 4-(5-benzo(1,3)dioxol-5-yl-4-pyridin-2-yl-1H-imidazol-2-yl)benzamide] results in decreased expression of SH3D19 mRNA (PMID 27188386)
- [NOG protein co-treated with trichostatin A co-treated with dorsomorphin co-treated with 4-(5-benzo(1,3)dioxol-5-yl-4-pyridin-2-yl-1H-imidazol-2-yl)benzamide] results in decreased expression of SH3RF1 mRNA (PMID 27188386)
- [NOG protein co-treated with trichostatin A co-treated with dorsomorphin co-treated with 4-(5-benzo(1,3)dioxol-5-yl-4-pyridin-2-yl-1H-imidazol-2-yl)benzamide] results in decreased expression of SHISA2 mRNA (PMID 27188386)
- [NOG protein co-treated with trichostatin A co-treated with dorsomorphin co-treated with 4-(5-benzo(1,3)dioxol-5-yl-4-pyridin-2-yl-1H-imidazol-2-yl)benzamide] results in decreased expression of SHROOM3 mRNA (PMID 27188386)
- [NOG protein co-treated with trichostatin A co-treated with dorsomorphin co-treated with 4-(5-benzo(1,3)dioxol-5-yl-4-pyridin-2-yl-1H-imidazol-2-yl)benzamide] results in decreased expression of SINHCAF mRNA (PMID 27188386)
- [NOG protein co-treated with trichostatin A co-treated with dorsomorphin co-treated with 4-(5-benzo(1,3)dioxol-5-yl-4-pyridin-2-yl-1H-imidazol-2-yl)benzamide] results in decreased expression of SIX3-AS1 mRNA (PMID 27188386)
- [NOG protein co-treated with trichostatin A co-treated with dorsomorphin co-treated with 4-(5-benzo(1,3)dioxol-5-yl-4-pyridin-2-yl-1H-imidazol-2-yl)benzamide] results in decreased expression of SIX3 mRNA (PMID 27188386)
- [NOG protein co-treated with trichostatin A co-treated with dorsomorphin co-treated with 4-(5-benzo(1,3)dioxol-5-yl-4-pyridin-2-yl-1H-imidazol-2-yl)benzamide] results in decreased expression of SKA2 mRNA (PMID 27188386)
- [NOG protein co-treated with trichostatin A co-treated with dorsomorphin co-treated with 4-(5-benzo(1,3)dioxol-5-yl-4-pyridin-2-yl-1H-imidazol-2-yl)benzamide] results in decreased expression of SKIDA1 mRNA (PMID 27188386)
- [NOG protein co-treated with trichostatin A co-treated with dorsomorphin co-treated with 4-(5-benzo(1,3)dioxol-5-yl-4-pyridin-2-yl-1H-imidazol-2-yl)benzamide] results in decreased expression of SKIL mRNA (PMID 27188386)
- [NOG protein co-treated with trichostatin A co-treated with dorsomorphin co-treated with 4-(5-benzo(1,3)dioxol-5-yl-4-pyridin-2-yl-1H-imidazol-2-yl)benzamide] results in decreased expression of SLAIN1 mRNA (PMID 27188386)
- [NOG protein co-treated with trichostatin A co-treated with dorsomorphin co-treated with 4-(5-benzo(1,3)dioxol-5-yl-4-pyridin-2-yl-1H-imidazol-2-yl)benzamide] results in decreased expression of SLC16A14 mRNA (PMID 27188386)
- [NOG protein co-treated with trichostatin A co-treated with dorsomorphin co-treated with 4-(5-benzo(1,3)dioxol-5-yl-4-pyridin-2-yl-1H-imidazol-2-yl)benzamide] results in decreased expression of SLC16A9 mRNA (PMID 27188386)
- [NOG protein co-treated with trichostatin A co-treated with dorsomorphin co-treated with 4-(5-benzo(1,3)dioxol-5-yl-4-pyridin-2-yl-1H-imidazol-2-yl)benzamide] results in decreased expression of SLC1A6 mRNA (PMID 27188386)
- [NOG protein co-treated with trichostatin A co-treated with dorsomorphin co-treated with 4-(5-benzo(1,3)dioxol-5-yl-4-pyridin-2-yl-1H-imidazol-2-yl)benzamide] results in decreased expression of SLC25A21-AS1 mRNA (PMID 27188386)
- [NOG protein co-treated with trichostatin A co-treated with dorsomorphin co-treated with 4-(5-benzo(1,3)dioxol-5-yl-4-pyridin-2-yl-1H-imidazol-2-yl)benzamide] results in decreased expression of SLC25A29 mRNA (PMID 27188386)
- [NOG protein co-treated with trichostatin A co-treated with dorsomorphin co-treated with 4-(5-benzo(1,3)dioxol-5-yl-4-pyridin-2-yl-1H-imidazol-2-yl)benzamide] results in decreased expression of SLC25A36 mRNA (PMID 27188386)
- [NOG protein co-treated with trichostatin A co-treated with dorsomorphin co-treated with 4-(5-benzo(1,3)dioxol-5-yl-4-pyridin-2-yl-1H-imidazol-2-yl)benzamide] results in decreased expression of SLC2A12 mRNA (PMID 27188386)
- [NOG protein co-treated with trichostatin A co-treated with dorsomorphin co-treated with 4-(5-benzo(1,3)dioxol-5-yl-4-pyridin-2-yl-1H-imidazol-2-yl)benzamide] results in decreased expression of SLC35G1 mRNA (PMID 27188386)
- [NOG protein co-treated with trichostatin A co-treated with dorsomorphin co-treated with 4-(5-benzo(1,3)dioxol-5-yl-4-pyridin-2-yl-1H-imidazol-2-yl)benzamide] results in decreased expression of SLC38A4 mRNA (PMID 27188386)
- [NOG protein co-treated with trichostatin A co-treated with dorsomorphin co-treated with 4-(5-benzo(1,3)dioxol-5-yl-4-pyridin-2-yl-1H-imidazol-2-yl)benzamide] results in decreased expression of SLC39A6 mRNA (PMID 27188386)
- [NOG protein co-treated with trichostatin A co-treated with dorsomorphin co-treated with 4-(5-benzo(1,3)dioxol-5-yl-4-pyridin-2-yl-1H-imidazol-2-yl)benzamide] results in decreased expression of SLC6A8 mRNA (PMID 27188386)
- [NOG protein co-treated with trichostatin A co-treated with dorsomorphin co-treated with 4-(5-benzo(1,3)dioxol-5-yl-4-pyridin-2-yl-1H-imidazol-2-yl)benzamide] results in decreased expression of SLC7A3 mRNA (PMID 27188386)
- [NOG protein co-treated with trichostatin A co-treated with dorsomorphin co-treated with 4-(5-benzo(1,3)dioxol-5-yl-4-pyridin-2-yl-1H-imidazol-2-yl)benzamide] results in decreased expression of SLC7A8 mRNA (PMID 27188386)
- [NOG protein co-treated with trichostatin A co-treated with dorsomorphin co-treated with 4-(5-benzo(1,3)dioxol-5-yl-4-pyridin-2-yl-1H-imidazol-2-yl)benzamide] results in decreased expression of SLF1 mRNA (PMID 27188386)
- [NOG protein co-treated with trichostatin A co-treated with dorsomorphin co-treated with 4-(5-benzo(1,3)dioxol-5-yl-4-pyridin-2-yl-1H-imidazol-2-yl)benzamide] results in decreased expression of SMAD1 mRNA (PMID 27188386)
- [NOG protein co-treated with trichostatin A co-treated with dorsomorphin co-treated with 4-(5-benzo(1,3)dioxol-5-yl-4-pyridin-2-yl-1H-imidazol-2-yl)benzamide] results in decreased expression of SMAD2 mRNA (PMID 27188386)
- [NOG protein co-treated with trichostatin A co-treated with dorsomorphin co-treated with 4-(5-benzo(1,3)dioxol-5-yl-4-pyridin-2-yl-1H-imidazol-2-yl)benzamide] results in decreased expression of SMARCE1 mRNA (PMID 27188386)
- [NOG protein co-treated with trichostatin A co-treated with dorsomorphin co-treated with 4-(5-benzo(1,3)dioxol-5-yl-4-pyridin-2-yl-1H-imidazol-2-yl)benzamide] results in decreased expression of SMC3 mRNA (PMID 27188386)
- [NOG protein co-treated with trichostatin A co-treated with dorsomorphin co-treated with 4-(5-benzo(1,3)dioxol-5-yl-4-pyridin-2-yl-1H-imidazol-2-yl)benzamide] results in decreased expression of SMC5 mRNA (PMID 27188386)
- [NOG protein co-treated with trichostatin A co-treated with dorsomorphin co-treated with 4-(5-benzo(1,3)dioxol-5-yl-4-pyridin-2-yl-1H-imidazol-2-yl)benzamide] results in decreased expression of SMCHD1 mRNA (PMID 27188386)
- [NOG protein co-treated with trichostatin A co-treated with dorsomorphin co-treated with 4-(5-benzo(1,3)dioxol-5-yl-4-pyridin-2-yl-1H-imidazol-2-yl)benzamide] results in decreased expression of SMCO4 mRNA (PMID 27188386)
- [NOG protein co-treated with trichostatin A co-treated with dorsomorphin co-treated with 4-(5-benzo(1,3)dioxol-5-yl-4-pyridin-2-yl-1H-imidazol-2-yl)benzamide] results in decreased expression of SMIM14 mRNA (PMID 27188386)
- [NOG protein co-treated with trichostatin A co-treated with dorsomorphin co-treated with 4-(5-benzo(1,3)dioxol-5-yl-4-pyridin-2-yl-1H-imidazol-2-yl)benzamide] results in decreased expression of SMOC1 mRNA (PMID 27188386)
- [NOG protein co-treated with trichostatin A co-treated with dorsomorphin co-treated with 4-(5-benzo(1,3)dioxol-5-yl-4-pyridin-2-yl-1H-imidazol-2-yl)benzamide] results in decreased expression of SNAP91 mRNA (PMID 27188386)
- [NOG protein co-treated with trichostatin A co-treated with dorsomorphin co-treated with 4-(5-benzo(1,3)dioxol-5-yl-4-pyridin-2-yl-1H-imidazol-2-yl)benzamide] results in decreased expression of SNHG10 mRNA (PMID 27188386)
- [NOG protein co-treated with trichostatin A co-treated with dorsomorphin co-treated with 4-(5-benzo(1,3)dioxol-5-yl-4-pyridin-2-yl-1H-imidazol-2-yl)benzamide] results in decreased expression of SNX16 mRNA (PMID 27188386)
- [NOG protein co-treated with trichostatin A co-treated with dorsomorphin co-treated with 4-(5-benzo(1,3)dioxol-5-yl-4-pyridin-2-yl-1H-imidazol-2-yl)benzamide] results in decreased expression of SNX25 mRNA (PMID 27188386)
- [NOG protein co-treated with trichostatin A co-treated with dorsomorphin co-treated with 4-(5-benzo(1,3)dioxol-5-yl-4-pyridin-2-yl-1H-imidazol-2-yl)benzamide] results in decreased expression of SOBP mRNA (PMID 27188386)
- [NOG protein co-treated with trichostatin A co-treated with dorsomorphin co-treated with 4-(5-benzo(1,3)dioxol-5-yl-4-pyridin-2-yl-1H-imidazol-2-yl)benzamide] results in decreased expression of SOCS3 mRNA (PMID 27188386)
